A compound

## Properties
  Formula: C12H6Cl2O2
  Exact mass: 251.9745
  Mol weight: 253.0808

Name of this compound: 3-Hydroxy-2,8-dichlorodibenzofuran
KEGG compound C15243
Also called: 2,8-Dichloro-3-dibenzofuranol

## Cross-references
  PubChem: 17396240
  ChEBI: 79745
  NIKKAJI: J1.826.823J
